YNCI0007C (SGD:S000006624)
Organism: Saccharomyces cerevisiae S288C
Type: Gene Ontology causal activity model

Annotated activities:
- YNCI0007C acts in translational elongation [PMID 9023104]
- YNCI0007C acts in mitochondrial translation [PMID 17560369]
- YNCI0007C has triplet codon-amino acid adaptor activity [PMID 9023104]
Other statements:
- YNCI0007C (located in cytosol) [PMID 8915539]
- YNCI0007C (located in mitochondrion) [PMID 8915539]